Data on one enzyme class from the literature (BRENDA)

Mademidis, A.; Koster, W. Transport activity of FhuA, FhuC, FhuD, and FhuB derivates in a system free of polar effects, and stoichiometry of components involved in ferrichrome uptake (1998), Mol. Gen. Genet., 285, 156-165.
Organisms: Escherichia coli
Natural substrates and products: ATP + H2O + iron(III) hydroxamates/out -> ADP + phosphate + iron(III) hydroxamates/in
Localisation: cytoplasmic membrane (ExbB); cytoplasmic membrane (FhuB, integral); cytoplasmic membrane (TonB); cytoplasmic membrane (ExbD); periplasm (FhuD, periplasmic binding)
Variants: G226A (FhuB(N), negative effect on FhuB-mediated transport); G226E (FhuB(N), negative effect on FhuB-mediated transport); G226V (FhuB(N), negative effect on FhuB-mediated transport); G559A (FhuB(C), negative effect on FhuB-mediated transport); G559E (FhuB(C), negative effect on FhuB-mediated transport); G559V (FhuB(C), negative effect on FhuB-mediated transport)
Subunits: ATP-transporter; components involved are FhuA (receptor), TonB, ExbB, ExbD and FhuC, FhuD, FhuB
Cloning: fhu cassette operon expressed in a chromosomal fhu deletion mutant

Koster, W.; Bohm, B. Point mutations in two conserved glycine residues within the integral membrane protein FhuB affect iron(III) hydroxamate transport (1992), Mol. Gen. Genet., 232, 399-407.
Organisms: Escherichia coli
Natural substrates and products: ATP + H2O + iron ferrichrome/out -> ADP + phosphate + iron ferrichrome/in; ATP + H2O + iron(III) hydroxamates/out -> ADP + phosphate + iron(III) hydroxamates/in
Localisation: periplasm (FhuD, periplasmic binding)
Subunits: ATP-transporter

Groeger, W.; Koster, W. Transmembrane topology of the two FhuB domains representing the hydrophobic components of bacterial ABC transporters involved in the uptake of siderophores, haem and vitamin B12 (1998), Microbiology, 144, 2759-2769.
Organisms: Escherichia coli
Natural substrates and products: ATP + H2O + iron(III) hydroxamates/out -> ADP + phosphate + iron(III) hydroxamates/in
Localisation: cytoplasmic membrane (FhuB, integral); periplasm (FhuD)
Variants: coupling of the reporter domain to different sites of FhuB(C); deletion in and of FhuB(N)
Subunits: ATP-transporter; FhuB protein composed of two identical halfes: FhuB(N) amino acid residues 1-333 and FhuB(C)amino acid residues 334-660, active when combined in a single polypeptide chain; components involved are FhuA (receptor), TonB, ExbB, ExbD and FhuC, FhuD, FhuB

Schultz-Hauser, G.; Koster, W.; Schwarz, H.; Braun, V. Iron(III) hydroxamate transport in Escherichia coli K-12: FhuB-mediated membrane association of the FhuC protein and negative complementation of fhuC mutants (1992), J. Bacteriol., 174, 2305-2311.
Organisms: Escherichia coli
Reaction and mechanism: ATP + H2O + Fe3+-hydroxamate complex-[hydroxamate-binding protein][side 1] = ADP + phosphate + Fe3+-hydroxamate complex[side 2] + [hydroxamate-binding protein][side 1] (the FhuC protein contains two ATP-binding domains)
Natural substrates and products: ATP + H2O + iron(III) hydroxamates/out -> ADP + phosphate + iron(III) hydroxamates/in
Localisation: cytoplasmic membrane (FhuC membrane associated, preferential in the presence of FhuB, detected by FhuC antibodies)
Variants: D172E (fhuC); D172N (fhuC); K50E (fhuC); K50Q (fhuC); fhuC, deletion from Ile180 to Asp207, no phenotypic suppression; fhuC, duplication from Gly23 to Asp177, no phenotypic suppression
Subunits: ATP-transporter
Cloning: fhuC, FhuC fhuB, FhuA fhuC, fhuACDB cloned and overexpressed

Koster, W.; Braun, V. Iron-hydroxamate transport into Escherichia coli K12: localization of FhuD in the periplasm and of FhuB in the cytoplasmic membrane (1989), Mol. Gen. Genet., 217, 233-239.
Organisms: Escherichia coli
Natural substrates and products: ATP + H2O + iron aerobactin/out -> ADP + phosphate + iron aerobactin/in; ATP + H2O + iron coprogen/out -> ADP + phosphate + iron coprogen/in; ATP + H2O + iron(III) hydroxamates/out -> ADP + phosphate + iron(III) hydroxamates/in
Localisation: cytoplasmic membrane (FhuC); cytoplasmic membrane (FhuB, integral); periplasm (FhuD)
Molecular weight: 28000 Da (FhuD, cloned, overexpressed, SDS-PAGE); 30000 Da (FhuC cloned, overexpressed, SDS-PAGE); 31000 Da (FhuD, cloned, overexpressed, SDS-PAGE); 45000 Da (FhuB, unheated samples, SDS-PAGE)
Cloning: fhuB,C,D cloned downstream of a phage T7 promoter, transcribed by t7 RNA polymerase, overexpression

Burkhardt, R.; Braun, V. Nucleotide sequence of the fhuC and fhuD genes involved in iron (III) hydroxamate transport domains in FhuC homologous to ATP-binding proteins (1987), Mol. Gen. Genet., 209, 49-55.
Organisms: Escherichia coli
Natural substrates and products: ATP + H2O + iron aerobactin/out -> ADP + phosphate + iron aerobactin/in; ATP + H2O + iron coprogen/out -> ADP + phosphate + iron coprogen/in; ATP + H2O + iron ferrichrome/out -> ADP + phosphate + iron ferrichrome/in; ATP + H2O + iron(III) hydroxamates/out -> ADP + phosphate + iron(III) hydroxamates/in; ATP + H2O + rhodotorulic acid/out -> ADP + phosphate + rhodotorulic acid/in
Localisation: cytoplasmic membrane (FhuD, membrane bound); cytoplasmic membrane (fhuC, membrane bound)
Molecular weight: 25000-30000 Da (FhuD, SDS-PAGE); 28280 Da (FhuD, nucleotide sequence); 29260 Da (FhuC, nucleotide sequence)
Cloning: fhuC, fhuD

Mademidis, A.; Killmann, H.; Kraas, W.; Flechsler, I.; Jung, G.; Braun, V. ATP-dependent ferric hydroxamate transport system in Escherichia coli: periplasmic FhuD interacts with a periplasmic and with a transmembrane/cytoplasmic region of the integral membrane protein FhuB, as revealed by competitive peptide mapping (1997), Mol. Microbiol., 26, 1109-1123.
Organisms: Escherichia coli
Reaction and mechanism: ATP + H2O + Fe3+-hydroxamate complex-[hydroxamate-binding protein][side 1] = ADP + phosphate + Fe3+-hydroxamate complex[side 2] + [hydroxamate-binding protein][side 1] (the periplasmic FhuD interacts with a transmembrane segment and a cytoplasmic loop of the integral FhuB)
Natural substrates and products: ATP + H2O + iron(III) hydroxamates/out -> ADP + phosphate + iron(III) hydroxamates/in
Localisation: cytoplasmic membrane (FhuB, integral); cytoplasmic membrane (FhuC, associated with the inside of the cytoplasmic membrane); periplasm (FhuD)
Variants: G559E (does not affect FhuD binding)
Subunits: FhuD sites are asymmetrically arranged

Sebulsky, M.T.; Hohnstein, D.; Hunter, M.D.; Heinrichs, D.E. Identification and characterization of a membrane permease involved in iron-hydroxamate transport in Staphylococcus aureus (2000), J. Bacteriol., 182, 4394-4400.
Organisms: Staphylococcus aureus
Natural substrates and products: ATP + H2O + desferrioxamine/out -> ADP + phosphate + desferrioxamine/in; ATP + H2O + iron aerobactin/out -> ADP + phosphate + iron aerobactin/in; ATP + H2O + iron ferrichrome/out -> ADP + phosphate + iron ferrichrome/in
Subunits: components involved are FhuC, FhuB, FhuG
Molecular weight: 29500 Da (FhuC, nucleotide sequence); 36000 Da (FhuB, nucleotide sequence); 36100 Da (FhuG, nucleotide sequence)
Cloning: fhuC, fhuB, fhuG

Pramanik, A.; Braun, V. Albomycin uptake via a ferric hydroxamate transport system of Streptococcus pneumoniae R6 (2006), J. Bacteriol., 188, 3878-3886.
Organisms: Streptococcus pneumoniae
Natural substrates and products: ATP + H2O + ferrichrome/out -> ADP + phosphate + ferrichrome/in; ATP + H2O + ferrioxamine B/out -> ADP + phosphate + ferrioxamine B/in
Substrates and products: ATP + H2O + albomycin/out -> ADP + phosphate + albomycin/in; ATP + H2O + salmycin/out -> ADP + phosphate + salmycin/in
Inhibitors (-): cross-inhibition of ferric hydroxamates to the antibiotics albomycin and salmycin determined
Specific activity: ABC transporter system characterized, albomycin and salmycin sensitivity assays described, ferrichrome and ferrioxamine B transport assays applied, active transport of albomycin by the ABC transporter shown to mediate the high antibiotic efficacy of Streptococcus pneumoniae
Localisation: periplasm (FhuD protein)
Variants: insertion duplication mutants and deletion mutants generated in the fhuD, fhuB, and fhuG genes, complementation studies performed, mutants in the fhuD, fhuB and fhuG genes shown to be transport inactive and resistant to the antibiotics albomycin and salmycin
Cloning: fhuD derivative, expressed in Escherichia coli DH5-alpha and BL21-DE3 and SIP401, different plasmids used
Purification: recombinant FhuD protein, gel filtration
Application: pharmacology (analysis of uptake of the antibiotic albomycin into cells of Streptococcus pneumoniae)

Wang, Y.; Chen, X.; Hu, Y.; Zhu, G.; White, A.; Koester, W. Evolution and sequence diversity of FhuA in Salmonella and Escherichia (2018), Infect. Immun., 86, e00573-8 .
Organisms: Escherichia coli, Salmonella bongori, Salmonella enterica, Salmonella enterica subsp. arizonae, Salmonella enterica subsp. diarizonae, Salmonella enterica subsp. enterica, Salmonella enterica subsp. houtenae, Salmonella enterica subsp. indica, Salmonella enterica subsp. salamae
Natural substrates and products: ATP + H2O + Fe3+-hydroxamate complex-[hydroxamate-binding protein][side 1] -> ADP + phosphate + Fe3+-hydroxamate complex[side 2] + [hydroxamate-binding protein][side 1] [Salmonella enterica subsp. arizonae, Salmonella enterica, Salmonella enterica subsp. enterica, Escherichia coli, Salmonella enterica subsp. houtenae, Salmonella bongori, Salmonella enterica subsp. diarizonae, Salmonella enterica subsp. indica, Salmonella enterica subsp. salamae]
Localisation: membrane [Salmonella enterica subsp. arizonae, Salmonella enterica, Salmonella enterica subsp. enterica, Escherichia coli, Salmonella enterica subsp. houtenae, Salmonella bongori, Salmonella enterica subsp. diarizonae, Salmonella enterica subsp. indica, Salmonella enterica subsp. salamae]

Enzyme: EC 7.2.2.16: ABC-type ferric hydroxamate transporter.
Pramanik 2006, Protein: R6 strain
Wang 2018, Protein: fhuA (P06971) [Escherichia coli]
Wang 2018, Names used: FhuA [Salmonella enterica subsp. arizonae, Salmonella enterica, Salmonella enterica subsp. enterica, Escherichia coli, Salmonella enterica subsp. houtenae, Salmonella bongori, Salmonella enterica subsp. diarizonae, Salmonella enterica subsp. indica, Salmonella enterica subsp. salamae]; fhuACDB (operon name) [Salmonella enterica subsp. arizonae, Salmonella enterica, Salmonella enterica subsp. enterica, Escherichia coli, Salmonella enterica subsp. houtenae, Salmonella bongori, Salmonella enterica subsp. diarizonae, Salmonella enterica subsp. indica, Salmonella enterica subsp. salamae]